Regulated operon: tagC
Organism: Bacillus subtilis 168
Source: DBTBS 4.1

Genes
Genes Synonyms Direction Genome position Function COG ID
tagC dinC + 3683438..3684766

 

Operon evidence: Genome analysis
Reference: Margot P, et al. (1994)

Promoters

Binding factor Regulation Location Absolute position Binding seq.(cis-element) Experimental evidence
LexA Negative ND 3683335..3683358 AAAACAGAACAAGTGTTCTTTTTT Raymond-Denise A & Guillen N (1991): DB RG
Cheo DL, et al. (1991): DB RG DP
Lovett CM Jr, et al (1993): GS FT
Miller MC, et al. (1996): GS FT
Winterling KW, et al. (1998): GS
Au N, et al. (2005): GS AR DB
Groban ES, et al. (2005): GS
LexA Negative ND 3683365..3683388 AATACCGAACGTATGTTTGCTTTA Raymond-Denise A & Guillen N (1991): DB RG
Cheo DL, et al. (1991): DB RG DP
Lovett CM Jr, et al (1993): GS FT
Miller MC, et al. (1996): GS FT
Winterling KW, et al. (1998): GS
Au N, et al. (2005): GS AR DB
Groban ES, et al. (2005): GS

Terminator

Terminator sequence Absolute position Position from stop codon Free energy [kcal/mol] Downstream of
TCAAATAGGCTGTAGCTATTTAATAGCTACAGCCTATTTGCAACTTTCTAA
     >>>>>>>>>>>>>>   <<<<<<<<<<<<<<
3684775..3684805
9..39
-24.7
tagC
